Endocytosis and signalling: intertwining molecular networks
Endocytosis and signalling: intertwining molecular networks. Alexander Sorkin, et al. Nat Rev Mol Cell Biol. ;10(9):609-622. PMC2895425, F4

Endocytosis involves the capture of transmembrane proteins and their extracellular ligands into cytoplasmic vesicles that are pinched off from the plasma membrane (see the figure). The best-studied pathway of receptor internalization is mediated by clathrin-coated pits. These are small areas of the plasma membrane that are covered from the cytoplasmic surface with clathrin triskelions, which consist of three clathrin heavy chains and three clathrin light chains assembled into the polyhedral clathrin lattice. Receptors are recruited to clathrin-coated pits by directly interacting with the clathrin coat adaptor complex AP2 or by binding to other adaptor proteins, which in turn interacts with the clathrin heavy chain and/or AP2. Clathrin-coated pits invaginate inwards with the help of several accessory proteins and pinch off to form a clathrin-coated vesicle in a process that requires the GTPase dynamin. Several clathrin-independent pathways of endocytosis also exist, although the precise mechanisms and structural components involved in these pathways are not well understood.Endocytic vesicles derived from both clathrin-dependent and clathrin-independent endocytosis fuse with early endosomes. Endosomal trafficking is controlled by several Rab proteins — small GTP-binding proteins of the Ras superfamily. Each GTP-bound Rab protein resides in a particular type of endosome and functions by recruiting specific effector proteins. Following their internalization into early RAB5-containing endosomes, receptors can rapidly recycle back to the plasma membrane by a RAB4-dependent mechanism, traffic to the recycling compartment that contains RAB11A or remain in endosomes, which mature into multivesicular bodies (MVBs) and late endosomes. MVBs are defined by the presence of intraluminal vesicles (ILVs) that are formed in a process of inward membrane invagination involving ESCRT (endosomal sorting complex required for transport) complexes. Early-to-late endosome maturation involves the acquisition of RAB7 and the removal of endosomal components that are capable of, and necessary for, recycling. In the MVBs, cargo destined for degradation is incorporated into ILVs. Fusion of late endosomes and MVBs with lysosomes carrying proteolytic enzymes results in cargo degradation.
